nucleoside diphosphate kinase regulator (rnk, PA5274)

Organism: Pseudomonas aeruginosa PAO1
Location: Cytoplasmic
General function: positive regulation of kinase activity, positive regulation of single-species biofilm formation, regulation of DNA-templated transcription, elongation
Specific function: DNA binding, RNA polymerase binding

Reactions:
GDP + ATP => GTP + ADP

Gene Ontology:
Function: DNA binding; RNA polymerase binding
Process: positive regulation of kinase activity; positive regulation of single-species biofilm formation; regulation of DNA-templated transcription, elongation